MNXR163171: Ursocholic acid transport via bicarbonate countertransport

Reaction: ursocholate [side 1] + hydrogencarbonate [side 2] = ursocholate [side 2] + hydrogencarbonate [side 1]
Mass and charge balanced. Transport between compartments.
Compounds:
- ursocholate (MNXM10417; chebi:137880), C24H39O5, charge -1, SMILES C[C@H](CCC(=O)[O-])[C@H]1CC[C@H]2[C@@H]3[C@@H](O)C[C@@H]4C[C@H](O)CC[C@]4(C)[C@H]3C[C@H](O)[C@]12C
- hydrogencarbonate (MNXM1094693; chebi:17544), CHO3, charge -1, SMILES [H]OC(=O)[O-]

The same reaction in each source database:
- BiGG UCHOLt (Ursocholic acid transport via bicarbonate countertransport): Bicarbonate [extracellular] + Ursocholic acid; 3alpha,7beta,12alpha-Trihydroxy-5beta-cholan-24-oic acid; 3alpha,7beta,12alpha-Trihydroxy-5beta-cholanic acid; 7beta-Hydroxyisocholic acid; 7-Epicholic acid [cytosol] = Bicarbonate [cytosol] + Ursocholic acid; 3alpha,7beta,12alpha-Trihydroxy-5beta-cholan-24-oic acid; 3alpha,7beta,12alpha-Trihydroxy-5beta-cholanic acid; 7beta-Hydroxyisocholic acid; 7-Epicholic acid [extracellular]
- VMH UCHOLt: Bicarbonate [cytosol] + Ursocholate [extracellular] => Bicarbonate [extracellular] + Ursocholate [cytosol]
